SOAT2 (Homo sapiens): relations recorded in Comparative Toxicogenomics Database
Gene-to-gene relations here were derived automatically, often by joining two papers through a shared chemical. They need not mean that one gene acts on the other.

SOAT2 is affected by 2,3,7,8-tetrachlorodibenzodioxine [PMID 20106945, 21632981, 28238261]; 4-(N-nitrosomethylamino)-1-(3-pyridyl)butan-1-one [PMID 19038236]; CGP 52608 [PMID 28238834]; S-(1,2-dichlorovinyl)-L-cysteine [PMID 35811015]; aflatoxin B1 [PMID 30157460]; aristolochic acid A [PMID 33212167]; benzo[a]pyrene [PMID 21715664, 22316170, 26238291, 27901495]; bisphenol A [PMID 30903817]; butanal [PMID 26079696]; copper(II) sulfate [PMID 19549813]; cyclosporin A [PMID 25562108]; hydrogen peroxide [PMID 20044591]; kojic acid [PMID 16595896]; menadione [PMID 20044591]; mono(2-ethylhexyl) phthalate [PMID 22401849, 36695872]; quercetin [PMID 21632981]; silicon dioxide [PMID 25895662]; urethane [PMID 28818685]; valproic acid [PMID 17963808, 25979313].
SOAT2 is in a complex with RORA.